Relations of Homo sapiens SLC7A8 in Comparative Toxicogenomics Database, through Pathway Commons
This database curates links between chemicals and genes. Its gene-to-gene pairs are inferred by rule, often only because both genes are linked to the same chemical, so the cited papers may not show a direct effect.

SLC7A8 catalyses a step that precedes the step catalysed by KYAT1 [PMID 22093698, 28786956].
SLC7A8 has its expression controlled by INS [PMID 28628672]; NOG [PMID 27188386]; TGFB1 [PMID 30165855].
SLC7A8 is affected by 17beta-estradiol [PMID 17404688, 30165855]; 3-isobutyl-1-methyl-7H-xanthine [PMID 28628672]; 4,4'-sulfonyldiphenol [PMID 31601247]; Arsenic [PMID 25304211]; Arsenic Trioxide [PMID 20458559]; CGP 52608 [PMID 28238834]; Copper [PMID 20971185]; FR900359 [PMID 37730182]; Lactic Acid [PMID 30851411]; Licochalcone B [PMID 33647349]; N(alpha)-methyl-L-tryptophan [PMID 31054353]; N-Nitrosopyrrolidine [PMID 32234424]; S-(1,2-dichlorovinyl)-L-cysteine [PMID 35811015]; Selenium [PMID 19244175]; all-trans-retinoic acid [PMID 33167477]; arsenite(3-) [PMID 23974009]; benzo[a]pyrene [PMID 27901495]; bisphenol A [PMID 22576693, 25181051, 27685785, 30816183, 31601247, 32417515 and 2 more]; bisphenol F [PMID 28628672, 31601247]; cadmium atom [PMID 35301059]; calcitriol [PMID 16002434, 26485663]; colforsin daropate hydrochloride [PMID 28786956]; dexamethasone [PMID 28628672]; diclofenac [PMID 19192274, 26934552]; dorsomorphin [PMID 27188386].
SLC7A8 is affected by ethanol [PMID 28986285, 30319688]; fulvestrant [PMID 31601247]; hydrogen peroxide [PMID 34581912]; indometacin [PMID 28628672]; lead diacetate [PMID 27562236]; lipopolysaccharide [PMID 35811015]; medroxyprogesterone acetate [PMID 20843944]; methotrexate [PMID 19192274]; nickel sulfate [PMID 18651567]; paracetamol [PMID 17562736, 25458485]; piroxicam [PMID 19192274]; prednisolone [PMID 19192274]; progesterone [PMID 17404688, 20864642, 21795739]; sodium arsenite [PMID 28595984, 34032870]; sunitinib [PMID 31533062]; trichostatin A [PMID 24935251, 26272509, 27188386]; triclosan [PMID 30510588]; valproic acid [PMID 23179753, 24935251, 25979313, 26272509, 27188386, 32437819]; zidovudine [PMID 24292225].
SLC7A8 is in a complex with RORA.